# Cefixime (USP)
KEGG drug D07640
Also called: Cefixime hydrate (JP18); Cefixime trihydrate; Oroken (TN); Suprax (TN)

Properties
- Formula: C16H15N5O7S2. 3H2O
- Exact mass: 507.0730
- Mol weight: 507.50

Efficacy
- Antibacterial, Cell wall biosynthesis inhibitor

Diseases
- Uncomplicated urinary tract infection
- Uncomplicated gonorrhea

Targets
- penicillin binding protein

Pathways of the targets
- Peptidoglycan biosynthesis (ko00550)

Interactions
- Drug interaction

Class
- Antibacterial
- DG01710  beta-Lactam antibiotic
- DG01714  Cephalosporin skeleton group
- DG01488  Cephem
- DG01776  Third-generation cephalosporin
- DG01804  Oxyimino beta-lactam

Classification
- Anatomical Therapeutic Chemical (ATC) classification > J ANTIINFECTIVES FOR SYSTEMIC USE > J01 ANTIBACTERIALS FOR SYSTEMIC USE > J01D OTHER BETA-LACTAM ANTIBACTERIALS > J01DD Third-generation cephalosporins > J01DD08 Cefixime
- USP drug classification > Antibacterials > Beta-lactam, Cephalosporins > Cefixime
- Therapeutic category of drugs in Japan > 6  Agents against pathologic organisms and parasites > 61  Antibiotics > 613  Acting mainly on gram-positive and gram-negative bacteria > 6132  Cephem antibioitics
- Drug groups > Antibacterial > DG01710  beta-Lactam antibiotic > DG01714  Cephalosporin skeleton group > DG01488  Cephem > DG00577  Cefixime
- Drug groups > Antibacterial > DG01776  Third-generation cephalosporin > DG00577  Cefixime
- Drug groups > Antibacterial > DG01804  Oxyimino beta-lactam > DG00577  Cefixime
- Drug classes > Antibacterial > DG01488  Cephem
- Antimicrobials > Antibacterials > Cell wall biosynthesis inhibitor, beta-lactam > Third-generation cephalosporin
- Drugs listed in the Japanese Pharmacopoeia > Chemicals

Comment
- Therapeutic category: 6132
- ATC code: J01DD08
- Chemical structure group: DG00577
- Product (DG00577): D07640<JP/US>

Cross-references
- CAS: 125110-14-7
- PubChem: 51091944
- LigandBox: D07640
